Structure and proposed mechanism for the desired response and possible degradation pathway for first-generation triaging reagent 5
Design, Synthesis, and Characterization of Small-Molecule Reagents That Cooperatively Provide Dual Readouts for Triaging and, When Necessary, Quantifying Point-of-Need Enzyme Assays. Adam D. Brooks, et al. J Org Chem. ;80(21):10437-10445. PMC4873953, F2

(a) Structure and proposed mechanism for the desired response and possible degradation pathway for first-generation triaging reagent 5. (b) Structure of 2 as well as a possible mechanism by which 2 releases ethanethiol.
